3-oxo-deoxycholyl-CoA (cpd22043) in ModelSEED biochemistry

formula C45H68N7O19P3S, charge -4, mass 1139.0; SMILES C[C@H](CCC(=O)SCCNC(=O)CCNC(=O)[C@H](O)C(C)(C)COP(=O)([O-])OP(=O)([O-])OC[C@H]1O[C@@H](n2cnc3c(N)ncnc32)[C@H](O)[C@@H]1OP(=O)([O-])[O-])[C@H]1CC[C@H]2[C@@H]3CC[C@@H]4CC(=O)CC[C@]4(C)[C@H]3C[C@H](O)[C@]12C; InChIKey DUXMITADCRRTKI-REQADMJUSA-J

Synonyms: 12alpha-hydroxy-3-oxocholan-24-oyl-CoA; 3-dehydro-deoxycholoyl-CoA; 3-dehydrodeoxycholoyl-CoA(4-); 3-ketodeoxycholoyl-CoA(4-); 3-oxo-DC-CoA(4-); 3-oxo-deoxycholoyl-CoA

MetaCyc 3-OXO-DEOXYCHOLYL-COA; ChEBI 136701

Formed in:
- NADH + H+ + 3-oxo-delta4-deoxycholyl-CoA <=> NAD + 3-oxo-deoxycholyl-CoA (rxn19215)
Consumed in:
- NADH + H+ + 3-oxo-deoxycholyl-CoA <=> NAD + Deoxycholoyl-CoA (rxn18916)
- H2O + 3-oxo-deoxycholyl-CoA => CoA + H+ + 12alpha-hydroxy-3-oxo-5beta-cholan-24-oate (rxn44478)